Reaction class: C1a-C1a:C1z+*-*+C8y:*-*; C1x-C8x:*-*:C1x+C1x-C8x+C8y; C1x-C8x:*-*:C1x+C2y-C8x+C8y; C1x-C8y:*-C1a:C1x+C1z-C8x+C8y; C1z-C8y:C1a-*:C1a+C1x+C2y-C1a+C8y+C8y; C2b-C1b:*-*:C1b+C2c-C1b+C1c; C2c-C1c:*-*:C1a+C1a+C2b-C1a+C1a+C1b
KEGG reaction class RC01966 (atom-type changes at the reaction centre, the different atoms and the matched atoms)

[Substrate-product pairs]
* gamma-Carotene / 1',2'-Dihydrochlorobactene

[Reactions]
* gamma-Carotene <=> 1',2'-Dihydrochlorobactene (R07542)
